Frmd4a (MGI:MGI:1919850)
Organism: Mus musculus
Type: Gene Ontology causal activity model

Annotated activities:
- Frmd4a acts causally upstream of or within establishment of epithelial cell polarity [PMID 20080746]
- Frmd4a has protein-macromolecule adaptor activity; input Cyth1 [PMID 20080746]
- Frmd4a has protein-macromolecule adaptor activity; input Pard3 [PMID 20080746]
Other statements:
- Frmd4a (located in bicellular tight junction) [PMID 20080746]